Left side:
- L-glutamine [L-glutamine zwitterion] (outside): CHEBI:58359; formula C5H10N2O3, charge 0; SMILES NC(=O)CC[C@H]([NH3+])C(=O)[O-]
- ATP [ATP(4−)]: CHEBI:30616; formula C10H12N5O13P3, charge -4; SMILES Nc1ncnc2c1ncn2[C@@H]1O[C@H](COP(=O)([O-])OP(=O)([O-])OP(=O)([O-])[O-])[C@@H](O)[C@H]1O
- H2O [water]: CHEBI:15377; formula H2O, charge 0; SMILES O
Right side:
- L-glutamine [L-glutamine zwitterion] (inside): CHEBI:58359; formula C5H10N2O3, charge 0; SMILES NC(=O)CC[C@H]([NH3+])C(=O)[O-]
- ADP [ADP(3−)]: CHEBI:456216; formula C10H12N5O10P2, charge -3; SMILES Nc1ncnc2c1ncn2[C@@H]1O[C@H](COP(=O)([O-])OP(=O)([O-])[O-])[C@@H](O)[C@H]1O
- phosphate [hydrogenphosphate]: CHEBI:43474; formula HO4P, charge -2; SMILES O=P([O-])([O-])O
- H(+) [hydron]: CHEBI:15378; formula H, charge 1; SMILES [H+]
Reaction SMILES (left to right): NC(=O)CC[C@H]([NH3+])C(=O)[O-].NC1=NC=NC2=C1N=CN2[C@@H]1O[C@H](COP(=O)([O-])OP(=O)([O-])OP(=O)([O-])[O-])[C@@H](O)[C@H]1O.[H]O[H]>>NC(=O)CC[C@H]([NH3+])C(=O)[O-].NC1=NC=NC2=C1N=CN2[C@@H]1O[C@H](COP(=O)([O-])OP(=O)([O-])[O-])[C@@H](O)[C@H]1O.O=P([O-])([O-])O.[H+]
Status: approved, transport across a membrane, chemically balanced.

These participants make up RHEA:29895: L-glutamine(out) + ATP + H2O = L-glutamine(in) + ADP + phosphate + H(+)
Gene Ontology function: GO:0015599 ATPase-coupled L-glutamine transmembrane transporter activity
Cross-references: EcoCyc ABC-12-RXN; MetaCyc ABC-12-RXN
Specific form of: a polar amino acid(out) + ATP + H2O = a polar amino acid(in) + ADP + phosphate + H(+) (RHEA:14673)
